Transport, peroxisome in Yarrowia lipolytica
Subsystem of iYali, a genome-scale metabolic model of Yarrowia lipolytica. It holds 2 reactions and 3 genes.

1. fatty acyl-CoA transport via ABC system (C18:2)
   linoleoyl-CoA [cytoplasm] + ATP [cytoplasm] + H2O [cytoplasm] -> linoleoyl-CoA [peroxisome] + ADP [cytoplasm] + H+ [cytoplasm] + phosphate [cytoplasm]
   Genes: YALI0D04246g and YALI0A06655g
   Note: Manual curation from iYali4

2. octadecenoate (n-C18:1) transport, cytoplasm-peroxisome
   linoleate [cytoplasm] <-> linoleate [peroxisome]
   Genes: YALI0C04092g
   Note: Manual curation from iYali4